Relations of Homo sapiens MSLN in Comparative Toxicogenomics Database, through Pathway Commons
Gene-to-gene relations here were derived automatically, often by joining two papers through a shared chemical. They need not mean that one gene acts on the other.

MSLN has its expression controlled by TGFB1 [PMID 30165855].
MSLN is affected by 17beta-estradiol [PMID 30165855]; Zinc deficiency [PMID 16979875]; aflatoxin B1 [PMID 27153756]; asbestos [PMID 19190155, 27032653]; benzo[a]pyrene [PMID 27901495]; bis(2-ethylhexyl) phthalate [PMID 31163220]; cisplatin [PMID 27392435]; nickel sulfate [PMID 22714537]; ochratoxin A [PMID 29098329]; phorbol 13-acetate 12-myristate [PMID 16979875]; potassium chromate [PMID 22714537]; progesterone [PMID 17404688]; sodium arsenite [PMID 22714537, 24570342, 37682722]; temozolomide [PMID 31758290]; tert-butyl hydroperoxide [PMID 15336504]; triclosan [PMID 30510588]; troglitazone [PMID 19140230]; urethane [PMID 28818685]; valproic acid [PMID 29154799].